Compound: Baileyin
KEGG compound C09349

Properties
Formula: C15H20O4
Exact mass: 264.1362
Mol weight: 264.32

Classification
Phytochemical compounds > Terpenoids > Sesquiterpenoids (C15) > Germacrenes

Cross-references
CAS: 27875-37-2
PubChem: 11540
KNApSAcK: C00003224
NIKKAJI: J16.989G
